cyfip2 (ZFIN:ZDB-GENE-080724-2)
Organism: Danio rerio
Type: Gene Ontology causal activity model

Annotated activities:
- cyfip2 acts causally upstream of or within retinal ganglion cell axon guidance [mutant phenotype: PMID 20537992]
- cyfip2 acts causally upstream of or within retina layer formation [mutant phenotype: PMID 20537992]
- cyfip2 acts causally upstream of or within startle response [mutant phenotype: PMID 29669291]